1-O-Alkyl-2-acetyl-3-acyl-sn-glycerol (cpd12528) in ModelSEED biochemistry

formula C6H8O5R2, charge 0, mass 162.0; SMILES *OC[C@H](COC(*)=O)OC(C)=O

Synonyms: 1-alkyl-2-acetyl-3-acyl-sn-glycerols; 2-Acetyl-1-O-alkyl-3-acyl-sn-glycerol; a 1-O-alkyl-2-acetyl-3-acyl-sn-glycerol

KEGG C04361; ChEBI 17473

Formed in:
- Acyl-CoA + 1-Alkyl-2-acetyl-sn-glycerol <=> CoA + 1-O-Alkyl-2-acetyl-3-acyl-sn-glycerol (rxn06666, EC 2.3.1.125)
- 1-Alkyl-2-acetyl-sn-glycerol + an acyl-CoA <=> CoA + 1-O-Alkyl-2-acetyl-3-acyl-sn-glycerol (rxn49447)
- 1-Alkyl-2-acetyl-sn-glycerol + a 1,2-diacyl-sn-glycero-3-phosphocholine <=> 1-O-Alkyl-2-acetyl-3-acyl-sn-glycerol + a monoacyl-sn-glycero-3-phosphocholine (rxn51922)